RHEA:41340: (6Z,9Z,12Z)-octadecatrienoate + O2 = 10R-hydroperoxy-(6Z,8E,12Z)-octadecatrienoate

Left side:
- (6Z,9Z,12Z)-octadecatrienoate [γ-linolenate]: CHEBI:32391; formula C18H29O2, charge -1; SMILES CCCCC/C=C\C/C=C\C/C=C\CCCCC(=O)[O-]
- O2 [dioxygen]: CHEBI:15379; formula O2, charge 0; SMILES O=O
Right side:
- 10R-hydroperoxy-(6Z,8E,12Z)-octadecatrienoate [10(R)-HPO(6,8,12)TrE(1−)]: CHEBI:78070; formula C18H29O4, charge -1; SMILES CCCCC/C=C\C[C@H](/C=C/C=C\CCCCC(=O)[O-])OO
Reaction SMILES (left to right): CCCCC/C=C\C/C=C\C/C=C\CCCCC(=O)[O-].O=O>>CCCCC/C=C\C[C@H](/C=C/C=C\CCCCC(=O)[O-])OO
Status: approved, chemically balanced.
Specific form of: (6Z,9Z,12Z)-octadecatrienoate + O2 = 10-hydroperoxy-(6Z,8E,12Z)-octadecatrienoate (RHEA:43476)

Enzymes curated in Swiss-Prot (3 proteins, 3 organisms):
- Homo sapiens (Human): ALOX12B, Arachidonate 12-lipoxygenase, 12R-type (O75342; physiological direction left-to-right; experimental; PMID:9837935)
- Mus musculus (Mouse): Alox12b, Arachidonate 12-lipoxygenase, 12R-type (O70582; physiological direction left-to-right; by similarity)
- Rattus norvegicus (Rat): Alox12b, Arachidonate 12-lipoxygenase, 12R-type (Q2KMM4; physiological direction left-to-right; by similarity)

Literature: PMID:9837935
